Integrated LC-MS/MS and Transcriptome Sequencing Analysis Reveals the Mechanism of Color Formation During Prickly Ash Fruit Ripening
Integrated LC-MS/MS and Transcriptome Sequencing Analysis Reveals the Mechanism of Color Formation During Prickly Ash Fruit Ripening. Xitong Fei, et al. Front Nutr. 2022;9:847823. PMC8967253, F5

Expression patterns of genes encoding enzymes of the anthocyanin synthesis pathway.
